# hsa-miR-200a-5p
Type: microRNA
Organism: Homo sapiens
Identifier: URS000023B77E_9606

Targets:
1. hsa-miR-200a-5p (microRNA) represses the expression of GNA13 by post transcriptional regulation. PMID 23329838